Structures of the main ATL (aryltetralin lignan) and the corresponding putative biosynthetic pathway leading from DPT to PPTG and MPTG in L
Investigation of Linum flavum (L.) Hairy Root Cultures for the Production of Anticancer Aryltetralin Lignans. Sullivan Renouard, et al. Int J Mol Sci. 2018 Apr;19(4):990. PMC5979590, F1

Structures of the main ATL (aryltetralin lignan) and the corresponding putative biosynthetic pathway leading from DPT to PPTG and MPTG in L. flavum. DOP6H: DPT-6-hydroxylase, DOP7H: DPT-7-hydroxylase, (M)PT7G: MPT- and/or PPT-7-glucosyltransferase, DPT: deoxypodophyllotoxin, MPT: methoxypodophyllotoxin, MPTG: methoxypodophyllotoxin-7-glucoside, PPT: podophyllotoxin, PPTG: podophyllotoxin-7-glucoside.

Candidate Homo sapiens genes, from OCR of the figure and alias matching: DPT
